CMP-N-acetylneuraminate biosynthesis II (bacteria) (MetaCyc pathway)

5 reactions in ModelSEED biochemistry, ordered through shared intermediates.

1. H2O + Phosphoenolpyruvate + N-Acetyl-D-mannosamine => Phosphate + N-Acetyl-beta-neuraminate
  phosphoenolpyruvate:N-acetyl-D-mannosamine C-(1-carboxyvinyl)transferase (phosphate-hydrolysing, 2-carboxy-2-oxoethyl-forming), rxn15255; EC 2.5.1.56; dG'0 -14.9 +/- 0.3 kcal/mol (eQuilibrator)
2. CTP + N-Acetyl-beta-neuraminate => PPi + CMP-N-acetylneuraminate
  CTP:N-acetylneuraminate cytidylyltransferase, rxn15146; EC 2.7.7.43
3. H2O + UDP-N-acetylglucosamine => UDP + H+ + N-acetyl-beta-D-mannosamine
  RXN-9987.c, rxn25962; EC 5.1.3.14
4. H2O + Phosphoenolpyruvate + N-acetyl-beta-D-mannosamine => Phosphate + Neu5Ac
  N-acetylneuraminate pyruvate-lyase (pyruvate-phosphorylating), rxn20230; EC 2.5.1.56; dG'0 -14.3 +/- 0.3 kcal/mol (eQuilibrator)
5. H2O + UDP-N-acetylglucosamine => UDP + H+ + N-acetyl-alphaD-mannosamine
  UDP-N-acetylglucosamine 2-epimerase (ambiguous), rxn45082; EC 3.2.1.183

Classes: CMP-N-acetylneuraminate Biosynthesis; CMP-sugar Biosynthesis; Sugar Nucleotide Biosynthesis; Sugar Biosynthesis; Carbohydrate Biosynthesis

Contained in: superpathway of CMP-sialic acids biosynthesis